Reaction: N-acetyl-D-glucosamine-6-sulfate 6-sulfohydrolase
KEGG reaction R07808

Equation:
G13073 + H2O <=> G13074 + Sulfate

Compounds:
H2O (C00001, H2O)
Sulfate (C00059, H2SO4)

Pathways:
Glycosaminoglycan degradation (map00531)
Metabolic pathways (map01100)

Modules:
Keratan sulfate degradation (M00079)

Enzymes:
N-acetylglucosamine-6-sulfatase (EC 3.1.6.14)

Orthologs:
N-acetylglucosamine-6-sulfatase (GNS, K01137): human GNS
